Antioxidants
Danio rerio, Comparative Toxicogenomics Database, MeSH D000975

Effects on cell and tissue processes:
- [4,4'-bisphenol F affects cell redox homeostasis] which results in increased abundance of Antioxidants, in Embryo, Nonmammalian (PMID 29195089)
- [bisphenol S affects cell redox homeostasis] which results in increased abundance of Antioxidants, in Embryo, Nonmammalian (PMID 29195089)
